Organism: Arabidopsis thaliana
Source: AraCyc 15.0

Reactions in order:
1. UDP-α-D-glucose + trans-zeatin-O-glucoside => H+ + trans-zeatin-O-glucoside-7-N-glucoside + UDP (EC 2.4.1)
   enzyme: UDP-glycosyltransferase, encoded by AT3G55700.1; evidence: computational
   enzyme: UDP glycosyltransferase, encoded by UGT76C2 (AT5G05860.1), UGT76C1 (AT5G05870.1); evidence: experimental, PMID 15342621
   enzyme: trans-zeatin-O-glucoside UDP glycosyltransferase, encoded by AT3G11340.1, AT5G05890.1, AT5G05880.1, AT3G55710.1, AT5G05900.1; evidence: computational
2. UDP-α-D-glucose + cis-zeatin => H+ + cis-zeatin-7-N-glucoside + UDP (EC 2.4.1)
   enzyme: UDP glycosyltransferase, encoded by UGT76C1 (AT5G05870.1), UGT76C2 (AT5G05860.1); evidence: experimental, PMID 15342621
   enzyme: UDP-glucose:cis-zeatin 7-N-glucosyltransferase, encoded by AT3G55710.1, AT5G05880.1, AT5G05890.1, AT5G05900.1, AT3G11340.1; evidence: computational
   enzyme: UDP-glycosyltransferase, encoded by AT3G55700.1; evidence: computational
3. UDP-α-D-glucose + kinetin => H+ + kinetin-7-N-glucoside + UDP (EC 2.4.1)
   enzyme: UDP-glucose:kinetin 7-N-glucosyltransferase, encoded by AT5G05880.1, AT3G55710.1, AT5G05900.1, AT3G11340.1, AT5G05890.1; evidence: computational
   enzyme: UDP glycosyltransferase, encoded by UGT76C2 (AT5G05860.1); Km kinetin 0.07 µM; evidence: experimental, PMID 15342621
   enzyme: UDP glycosyltransferase, encoded by UGT76C1 (AT5G05870.1); Km kinetin 0.21 µM; evidence: experimental, PMID 15342621
   enzyme: UDP-glycosyltransferase, encoded by AT3G55700.1; evidence: computational
4. UDP-α-D-glucose + benzyladenine => H+ + benzyladenine-7-N-glucoside + UDP (EC 2.4.1)
   enzyme: UDP-glycosyltransferase, encoded by AT3G55700.1; evidence: computational
   enzyme: UDP-glucose:benzyladenine 7-N-glucosyltransferase, encoded by AT5G05880.1, AT5G05890.1, AT3G11340.1, AT5G05900.1, AT3G55710.1; evidence: computational
   enzyme: UDP glycosyltransferase, encoded by UGT76C2 (AT5G05860.1); Km benzyladenine 0.04 µM; evidence: experimental, PMID 15342621
   enzyme: UDP glycosyltransferase, encoded by UGT76C1 (AT5G05870.1); Km benzyladenine 0.09 µM; evidence: experimental, PMID 15342621
5. UDP-α-D-glucose + N6-dimethylallyladenine => H+ + isopentenyladenine-7-N-glucoside + UDP (EC 2.4.1)
   enzyme: UDP-glucose:isopentenyladenine 7-N-glucosyltransferase, encoded by AT3G55710.1, AT5G05900.1, AT5G05890.1, AT5G05880.1, AT3G11340.1; evidence: computational
   enzyme: UDP glycosyltransferase, encoded by UGT76C2 (AT5G05860.1); Km N6-dimethylallyladenine 0.07 µM; evidence: experimental, PMID 15342621
   enzyme: UDP glycosyltransferase, encoded by UGT76C1 (AT5G05870.1); Km N6-dimethylallyladenine 0.13 µM; evidence: experimental, PMID 15342621
   enzyme: UDP-glycosyltransferase, encoded by AT3G55700.1; evidence: computational
6. UDP-α-D-glucose + dihydrozeatin => H+ + dihydrozeatin-7-N-glucose + UDP (EC 2.4.1)
   enzyme: UDP-glucose:dihydrozeatin 7-N-glucosyltransferase, encoded by AT5G05880.1, AT3G55710.1, AT5G05900.1, AT5G05890.1, AT3G11340.1; evidence: computational
   enzyme: UDP glycosyltransferase, encoded by UGT76C1 (AT5G05870.1); Km dihydrozeatin 0.16 µM; evidence: experimental, PMID 15342621
7. UDP-α-D-glucose + trans-zeatin => H+ + trans-zeatin-7-N-glucoside + UDP (EC 2.4.1)
   enzyme: UDP-glucose:trans-zeatin 7-N-glucosyltransferase, encoded by AT5G05880.1, AT5G05890.1, AT3G55710.1, AT5G05900.1, AT3G11340.1; evidence: computational
   enzyme: UDP-glycosyltransferase, encoded by AT3G55700.1; evidence: computational
   enzyme: UDP glycosyltransferase, encoded by UGT76C2 (AT5G05860.1); Km trans-zeatin 0.22 µM; evidence: experimental, PMID 15342621
   enzyme: UDP glycosyltransferase, encoded by UGT76C1 (AT5G05870.1); Km trans-zeatin 0.24 µM; evidence: experimental, PMID 15342621

Genes (8): AT3G55700, UGT76C2, UGT76B1, AT5G05890, AT5G05880, AT3G55710, AT5G05900, UGT76C1

This is the pathway cytokinins 7-N-glucoside biosynthesis

Identifier: PWY-2881
Synonyms: cytokinins conjugates biosynthesis
Pathway class: Cytokinin Biosynthesis; Metabolic Clusters
Evidence: experimental
References: PMID 1534621, 15342621

Summary:
Several types of cytokinins conjugation exist which render cytokinins inactive. When plants are subjected to high levels of cytokinin application, the major conjugate that forms is the 7-N-glucoside [PMID 15342621]. In contrast to the O-glucosides, the 7-N- and 9-N-glucosides are resistant to glucosidases [PMID 8235622], and this feature, together with their accimilation in the plant, has led to the suggestion that N-glucosylation is involved in detoxification [PMID 15342621].
